One subsystem of Koduru2022 - Lactococcus lactis subsp. cremoris NZ9000 (BioModels MODEL2210190009), a genome-scale metabolic model of Lactococcus cremoris subsp. cremoris NZ9000: 10 reactions and 11 genes.

reaction | equation | compartment | EC | gene rule | PMID
ATP phosphoribosyltransferase | ATP + 5 Phospho alpha D ribose 1 diphosphate -> Diphosphate + 1 5 Phosphoribosyl ATP | cytoplasm | 2.4.2.17 | COBRAProtein105 [LLNZ_RS06575] | -
phosphoribosyl ATP pyrophosphatase | H2O + 1 5 Phosphoribosyl ATP -> H + Diphosphate + 1 5 Phosphoribosyl AMP | cytoplasm | 3.6.1.31 | COBRAProtein472 [LLNZ_RS06540] | -
phosphoribosyl AMP cyclohydrolase | H2O + H + 1 5 Phosphoribosyl AMP -> 1 5 Phosphoribosyl 5 5 phosphoribosylamino methylideneaminoimidazole 4 carboxamide | cytoplasm | 3.5.4.19 | COBRAProtein472 [LLNZ_RS06540] | -
1 5 phosphoribosyl 5 5 phosphoribosylamino methylideneamino imidazole 4 carboxamide isomerase | 1 5 Phosphoribosyl 5 5 phosphoribosylamino methylideneaminoimidazole 4 carboxamide <-> 5 5 phospho 1 deoxyribulos 1 ylamino methylideneamino 1 5 phosphoribosyl imidazole 4 carboxamide | cytoplasm | 5.3.1.16 | COBRAProtein477 [LLNZ_RS06550] | -
Imidazole glycerol 3 phosphate synthase | L_Glutamine + 5 5 phospho 1 deoxyribulos 1 ylamino methylideneamino 1 5 phosphoribosyl imidazole 4 carboxamide -> 5 Amino 1 5 Phospho D ribosyl imidazole 4 carboxamide + D erythro 1 Imidazol 4 yl glycerol 3 phosphate + L_Glutamate + 2 H | cytoplasm | 4.1.3.-, 2.4.2.- | COBRAProtein327 [LLNZ_RS06545] and COBRAProtein328 [LLNZ_RS06555] | -
imidazoleglycerol phosphate dehydratase | D erythro 1 Imidazol 4 yl glycerol 3 phosphate + H -> H2O + 3 Imidazol 4 yl 2 oxopropyl phosphate | cytoplasm | 4.2.1.19 | COBRAProtein329 [LLNZ_RS06565] | -
histidinol phosphate transaminase | L_Glutamate + 3 Imidazol 4 yl 2 oxopropyl phosphate -> 2_Oxoglutarate + H + L Histidinol phosphate | cytoplasm | 2.6.1.9 | COBRAProtein63 [LLNZ_RS06590] | -
histidinol phosphatase | H2O + L Histidinol phosphate -> L_Histidinol + Phosphate | cytoplasm | 3.1.3.15 | COBRAProtein314 [LLNZ_RS06535] or COBRAProtein315 [LLNZ_RS11745] | -
histidinol dehydrogenase | H2O + L_Histidinol + 2 NAD+ -> 3 H + L_Histidine + 2 Nicotinamide adenine dinucleotide reduced | cytoplasm | 1.1.1.23 | COBRAProtein313 [LLNZ_RS06570] | -
N Formimino L glutamate formiminohydrolase | N-Formimidoyl-L-glutamate + H2O -> Formamide + L_Glutamate | cytoplasm | 3.5.3.8 | COBRAProtein59 [LLNZ_RS05070] | -

Genes: COBRAProtein105, COBRAProtein313, COBRAProtein314, COBRAProtein315, COBRAProtein63, COBRAProtein327, COBRAProtein328, COBRAProtein329, COBRAProtein472, COBRAProtein477, COBRAProtein59

Subsystem: Histidine metabolism